Relations of Homo sapiens FZD4 in Comparative Toxicogenomics Database, through Pathway Commons
Gene-to-gene relations here were derived automatically, often by joining two papers through a shared chemical. They need not mean that one gene acts on the other.

FZD4 has its expression controlled by INS [PMID 28628672]; WNT1 [PMID 30171970].
FZD4 is affected by 3-isobutyl-1-methyl-7H-xanthine [PMID 28628672]; 8-Br-cAMP [PMID 20147733, 22079614]; CGP 52608 [PMID 28238834]; Copper [PMID 20971185]; Glyphosate [PMID 31295307]; N(alpha)-methyl-L-tryptophan [PMID 31054353]; Resveratrol [PMID 23557933]; S-(1,2-dichlorovinyl)-L-cysteine [PMID 35811015]; aflatoxin B1 [PMID 22100608, 27153756, 33354967]; all-trans-retinoic acid [PMID 21934132, 23830798]; benzo[a]pyrene [PMID 19770486, 20106945, 26238291, 27195522, 32234424]; bisphenol A [PMID 29275510, 30903817, 30951980, 32156529]; carbamazepine [PMID 24752500, 25979313]; cobalt dichloride [PMID 19320972]; copper(II) sulfate [PMID 19549813]; cyclosporin A [PMID 20106945, 21632981, 25562108]; deguelin [PMID 19861542]; dexamethasone [PMID 25047013, 28628672, 34464682]; diclofenac [PMID 24752500]; dioxygen [PMID 24236059]; hydrogen peroxide [PMID 20044591]; indometacin [PMID 28628672]; leflunomide [PMID 28988120]; lithium chloride [PMID 20069066]; menadione [PMID 20044591].
FZD4 is affected by mifepristone [PMID 17584828]; nickel atom [PMID 14575637, 19130878, 24768652, 25583101]; paracetamol [PMID 21420995, 29067470]; paraquat [PMID 28619522, 30171970]; phenobarbital [PMID 19159669]; quercitrin [PMID 25193878]; sunitinib [PMID 31533062]; temozolomide [PMID 31758290]; trichostatin A [PMID 14575637, 24935251]; urethane [PMID 28818685]; valproic acid [PMID 23179753, 24896083, 24935251, 29154799].
FZD4 is in a complex with RORA.